MNXR168633: 2,4-dienoyl-CoA reductase [(2E)-enoyl-CoA-producing]

Reaction: a (2E,4Z)-dienoyl-CoA + NADPH = a 4,5-saturated-(2E)-enoyl-CoA + NADP(+)
Not balanced or not checked.
Compounds:
- a (2E,4Z)-dienoyl-CoA (MNXM14354; chebi:85099), C26H35N7O17P3S*, charge -4, SMILES [*]/C=C\C=C\C(=O)SCCNC(=O)CCNC(=O)[C@H](O)C(C)(C)COP(=O)([O-])OP(=O)([O-])OC[C@H]1O[C@@H](N2C=NC3=C2N=CN=C3N)[C@H](O)[C@@H]1OP(=O)([O-])[O-]
- NADPH (MNXM738702; chebi:57783), C21H26N7O17P3, charge -4, SMILES NC(=O)C1=CN([C@@H]2O[C@H](COP(=O)([O-])OP(=O)([O-])OC[C@H]3O[C@@H](N4C=NC5=C4N=CN=C5N)[C@H](OP(=O)([O-])[O-])[C@@H]3O)[C@@H](O)[C@H]2O)C=CC1
- a 4,5-saturated-(2E)-enoyl-CoA (MNXM146944; chebi:85100), C26H37N7O17P3S*, charge -4, SMILES [*]CC/C=C/C(=O)SCCNC(=O)CCNC(=O)[C@H](O)C(C)(C)COP(=O)([O-])OP(=O)([O-])OC[C@H]1O[C@@H](N2C=NC3=C2N=CN=C3N)[C@H](O)[C@@H]1OP(=O)([O-])[O-]
- NADP(+) (MNXM5; chebi:58349), C21H25N7O17P3, charge -3, SMILES NC(=O)C1=CC=C[N+]([C@@H]2O[C@H](COP(=O)([O-])OP(=O)([O-])OC[C@H]3O[C@@H](N4C=NC5=C4N=CN=C5N)[C@H](OP(=O)([O-])[O-])[C@@H]3O)[C@@H](O)[C@H]2O)=C1
EC numbers: 1.3.1.34 (2,4-dienoyl-CoA reductase [(2E)-enoyl-CoA-producing])

The same reaction in each source database:
- Rhea 45232: a (2E,4Z)-dienoyl-CoA + NADPH + H(+) = a 4,5-saturated-(2E)-enoyl-CoA + NADP(+)
